# Amiloride Action Pathway (New) (PW127829)

Organism: Homo sapiens
Category: Drug Action

## Summary
Amiloride is a pyrizine compound used to treat hypertension and congestive heart failure.It is a pyrazine compound inhibiting sodium reabsorption through sodium channels in renal epithelial cells. This inhibition creates a negative potential in the luminal membranes of principal cells, located in the distal convoluted tubule and collecting duct. Negative potential reduces secretion of potassium and hydrogen ions. Amiloride is used in conjunction with diuretics to spare potassium loss. Amiloride works by inhibiting sodium reabsorption in the distal convoluted tubules and collecting ducts in the kidneys by binding to the amiloride-sensitive sodium channels, at the alpha, beta, gamma, and delta subunits. This promotes the loss of sodium and water from the body, but without depleting potassium. Amiloride exerts its potassium sparing effect through the inhibition of sodium reabsorption at the distal convoluted tubule, cortical collecting tubule and collecting duct; this decreases the net negative potential of the tubular lumen and reduces both potassium and hydrogen secretion and their subsequent excretion. Amiloride is not an aldosterone antagonist and its effects are seen even in the absence of aldosterone. It can be found under the brand name Midamor. Some side effects of using this drug may include high blood potassium levels, vomiting, rash, and headache.

## Proteins
Amiloride-sensitive sodium channel subunit alpha (SCNN1A, P37088); Amiloride-sensitive sodium channel subunit beta (SCNN1B, P51168); Amiloride-sensitive sodium channel subunit delta (SCNN1D, P51172); Amiloride-sensitive sodium channel subunit gamma (SCNN1G, P51170); Potassium channel subfamily K member 1 (KCNK1, O00180); Urea transporter 2 (SLC14A2, Q15849); Chloride channel protein ClC-Ka (CLCNKA, P51800); Sodium/potassium-transporting ATPase subunit alpha-1 (ATP1A1, P05023); Sodium/potassium-transporting ATPase subunit alpha-2 (ATP1A2, P50993); Sodium/potassium-transporting ATPase subunit alpha-3 (ATP1A3, P13637); Sodium/potassium-transporting ATPase subunit alpha-4 (ATP1A4, Q13733); Sodium/potassium-transporting ATPase subunit beta-1 (ATP1B1, P05026); Sodium/potassium-transporting ATPase subunit beta-2 (ATP1B2, P14415); Sodium/potassium-transporting ATPase subunit beta-3 (ATP1B3, P54709); Sodium/potassium-transporting ATPase subunit gamma (FXYD2, P54710)

## Compounds and other labels in the diagram
Amiloride; Chloride ion; Hydrogen carbonate; Potassium; Sodium; Water

## References
PMID 29126136, PMID 10653443, PMID 1092541, PMID 6927605